Bacteriochlorophyll biosynthesis (light-independent) in Cereibacter sphaeroides (strain ATCC 17025 / ATH 2.4.3) (Rhodobacter sphaeroides)

Class: Porphyrin-containing compound metabolism

Member: Light-independent protochlorophyllide reductase subunit B, gene bchB (Rsph17025_1009), UniProt A4WR96, EC 1.3.7.7
  chlorophyllide a + oxidized 2[4Fe-4S]-[ferredoxin] + 2 ADP + 2 phosphate = protochlorophyllide a + reduced 2[4Fe-4S]-[ferredoxin] + 2 ATP + 2 H2O [RHEA:28202]
  Cofactors: [4Fe-4S] cluster
  Evidence for the pathway: by sequence model
Member: Light-independent protochlorophyllide reductase iron-sulfur ATP-binding protein, gene bchL (Rsph17025_1007), UniProt A4WR94, EC 1.3.7.7
  chlorophyllide a + oxidized 2[4Fe-4S]-[ferredoxin] + 2 ADP + 2 phosphate = protochlorophyllide a + reduced 2[4Fe-4S]-[ferredoxin] + 2 ATP + 2 H2O [RHEA:28202]
  Cofactors: [4Fe-4S] cluster
  Evidence for the pathway: by sequence model
Member: Light-independent protochlorophyllide reductase subunit N, gene bchN (Rsph17025_1010), UniProt A4WR97, EC 1.3.7.7
  chlorophyllide a + oxidized 2[4Fe-4S]-[ferredoxin] + 2 ADP + 2 phosphate = protochlorophyllide a + reduced 2[4Fe-4S]-[ferredoxin] + 2 ATP + 2 H2O [RHEA:28202]
  Cofactors: [4Fe-4S] cluster
  Evidence for the pathway: by sequence model
